Ortholog: anthranilate N-benzoyltransferase
KEGG ortholog K23277
Symbol: HCBT
EC: 2.3.1.144

Functional classification
* KEGG Orthology (KO) > Not Included in Pathway or Brite > Unclassified: metabolism > Enzymes with EC numbers
* Enzymes > 2. Transferases > 2.3  Acyltransferases > 2.3.1  Transferring groups other than aminoacyl groups > 2.3.1.144  anthranilate N-benzoyltransferase

Cross-references
* GO: 0047672

References
* Yang Q et al. Characterization and heterologous expression of hydroxycinnamoyl/benzoyl-CoA:anthranilate N-hydroxycinnamoyl/benzoyltransferase from elicited cell cultures of carnation, Dianthus caryophyllus L. Plant Mol Biol 35:777-89 (1997) PMID:9426598
